‘Stemness’ maintenance pathways in CSCs
Unraveling the journey of cancer stem cells from origin to metastasis. Rama Krishna Nimmakayala, et al. Biochim Biophys Acta Rev Cancer. 2019 Jan;1871(1):50-63. PMC6347501, Fig. 3

‘Stemness’ maintenance pathways in CSCs. a) Canonical Wnt/β-catenin pathway starts with binding of Wnt ligand to Frizzled receptor (Fzd) and low-density lipoprotein receptor-related protein 5/6 coreceptors (LRP5/6). This results in recruitment of Axin and dishevelled (Dvl) to the plasma membrane and leads to protection of β-catenin from degradation. Free β-catenin in the cytoplasm then translocates to the nucleus and complexes with TCF/LEF to regulate Wnt target stem cell genes. b) Hh signaling pathway is initiated by binding of hedgehog class of ligands to Patched1 (PTCH1) or Patched2 (PTCH2) receptors. The receptor-ligand binding removes Patched receptor mediated inhibition of a G-protein coupled protein, Smoothened (Smo), leading to the nuclear translocation of Gli family transcription factors (a glioma associated oncogene homolog transcription factors). c) Notch signaling is initiated when a notch ligand of a cell binds to the notch receptor of an adjacent cell. This results in release of the intracellular part of the notch, which translocates into the nucleus and acts as a transcriptional co-activator. When the Notch transcriptional co-activators bind to target gene promoter regions, this leads to the activation of its target CSC genes. d) Phosphorylation of the cytoplasmic portion of CD133 leads to the phosphorylation of AKT. Activated AKT activates the NF-kB pathway, resulting in activation of stemness genes. e) ATP-dependent mechanism of drug efflux by ABC transporters. f) HIF1α and cMyc increase glycolysis (or Warburg effect) and inhibit oxidative phosphorylation in CSCs for rapid energy production. HIF1α activates pyruvate dehydrogenase kinases (PDK1–3), which inhibit pyruvate dehydrogenase (PDH), and thus inhibits oxidative phosphorylation. c-Myc and HIF1α also activate lactate dehydrogenase A (LDHA) to favor Warburg effect (aerobic glycolysis). C-Myc also activates the GLUT-1 receptor, hexokinase, and phosphofructokinase (PFK) that favor glycolysis.

Automatic matches of the figure's words to Homo sapiens gene names (unchecked): LRP6, LRP5, ABCG2, SMO, GSK3B, GLI1, APC, HIF1A, CTNNB1, LDHA, PDK1, PDK3, PDK2, TEF
